CLPTM1: innate immunity interactions
Curated in InnateDB. Organism: Homo sapiens.

- Complex of 28 interactors (physical association). anti tag coimmunoprecipitation, epithelial cell, embryonic kidney cell line, PMID 21903422